Organism: Clostridium sp. SS2/1
Source: RegPrecise 3
Regulator type: RNA regulatory element
Size: 2 genes in 1 operons
Method: comparative genomics reconstruction; positions are relative to the first gene's start codon

Regulated operons:
Operon pheS-pheT
  Element: TAAAGGCATTGATGG... at -313 (score 90.5)
  pheS (CLOSS21_00170): Phenylalanyl-tRNA synthetase alpha chain (EC 6.1.1.20)
  pheT (CLOSS21_00171): Phenylalanyl-tRNA synthetase beta chain (EC 6.1.1.20)

Regulon: T-box(Phe) regulon
Biological process: Amino acid metabolism
Effector: Phe-tRNA
Regulator family: RF00230
Regulog: T-box(Phe) - Clostridiaceae
